MNXR149075: Decanoyl-[acyl-carrier protein]:malonyl-CoA C-acyltransferase(decarboxylating, oxoacyl- and enoyl-reducing)

Reaction: NADH (MNXM10) + trans-Dec-2-enoyl-[acp] (MNXM733433) = Decanoyl-ACP (MNXM728618) + NAD(+) (MNXM8)
Not balanced or not checked.
Compounds:
- NADH (MNXM10; chebi:57945), C21H27N7O14P2, charge -2, SMILES NC(=O)C1=CN([C@@H]2O[C@H](COP(=O)([O-])OP(=O)([O-])OC[C@H]3O[C@@H](N4C=NC5=C4N=CN=C5N)[C@H](O)[C@@H]3O)[C@@H](O)[C@H]2O)C=CC1
- trans-Dec-2-enoyl-[acp] (MNXM733433; chebi:10724), C10H17OS*, charge 0, SMILES [*]SC(=O)/C=C/CCCCCCC
- Decanoyl-ACP (MNXM728618; seedM:cpd11474)
- NAD(+) (MNXM8; chebi:57540), C21H26N7O14P2, charge -1, SMILES NC(=O)C1=CC=C[N+]([C@@H]2O[C@H](COP(=O)([O-])OP(=O)([O-])OC[C@H]3O[C@@H](N4C=NC5=C4N=CN=C5N)[C@H](O)[C@@H]3O)[C@@H](O)[C@H]2O)=C1
EC numbers: 1.3.1.9 (enoyl-[acyl-carrier-protein] reductase (NADH)); 2.3.1.86 (fatty-acyl-CoA synthase system)

The same reaction in each source database:
- ModelSEED rxn05327 (Decanoyl-[acyl-carrier protein]:malonyl-CoA C-acyltransferase(decarboxylating, oxoacyl- and enoyl-reducing); 2enoyl-acp reductase (c10:0); C-acyltransferase(decarboxylating, oxoacyl- and enoyl-reducing); Decanoyl-[acyl-carrier protein]:malonyl-CoA; R04961; decanoyl-[acp]:NAD+ trans-2-oxidoreductase; enoyl-[acyl-carrier protein] reductase [NADH], putative / NADH-dependent enoyl-ACP reductase, putative; enoyl-[acyl-carrier-protein] reductase (NADH) (n-C10:0)): NAD + Decanoyl-ACP = NADH + 2 H+ + (2E)-Decenoyl-[acp]
- ModelSEED rxn31272 (enoyl-[acyl-carrier protein] reductase [NADH], chloroplast, putative / NADH-dependent enoyl-ACP reductase, putative; 2enoyl-acp reductase (c10:0); C-acyltransferase(decarboxylating, oxoacyl- and enoyl-reducing); Decanoyl-[acyl-carrier protein]:malonyl-CoA; Decanoyl-[acyl-carrier protein]:malonyl-CoA C-acyltransferase(decarboxylating, oxoacyl- and enoyl-reducing); R_R04961_p; decanoyl-[acp]:NAD+ trans-2-oxidoreductase; enoyl-[acyl-carrier protein] reductase [NADH], putative / NADH-dependent enoyl-ACP reductase, putative; enoyl-[acyl-carrier-protein] reductase (NADH) (n-C10:0)): NAD + Decanoyl-ACP = NADH + 2 H+ + (2E)-Decenoyl-[acp]
